Organism: Homo sapiens
Source: CORUM
Cell line: in vitro
Purification: two hybrid
Reference: PMID 10866662

Subunits (2):
- THRB (thyroid hormone receptor beta): Thyroid hormone receptor beta
- NCOA6 (nuclear receptor coactivator 6): Nuclear receptor coactivator 6

Complex: NCOA6-THRB complex
Formation of the NCOA6-THRB complex is greatly enhanced by its cognate ligand T3. Based on other results from the article it is tempting to speculate that NCOA6 acts as coactivator of thyroid hormone receptor beta (THRB).
Synonyms: NRC-THRB complex
Functions: nucleus; positive regulation of DNA-templated transcription; cellular response to thyroid hormone stimulus
Drugs: Using 2-hybrid experiments, it was shown that T3 increases the formation of the NCOA6-THRB complex (PMID: 10866662).
